Flavonoid biosynthesis in Camellia sinensis (Tea plant) (Thea sinensis)

Class: Secondary metabolite biosynthesis

Member: Chalcone--flavanone isomerase, gene CHI, UniProt Q45QI7, EC 5.5.1.6
  a chalcone = a flavanone.
  Function: Catalyzes the intramolecular cyclization of bicyclic chalcones into tricyclic (S)-flavanones. Responsible for the isomerization of 4,2',4',6'-tetrahydroxychalcone (also termed chalcone) into naringenin (By similarity).
Member: Chalcone synthase 1, gene CHS1, UniProt P48386, EC 2.3.1.74
  (E)-4-coumaroyl-CoA + 3 malonyl-CoA + 3 H(+) = 2',4,4',6'-tetrahydroxychalcone + 3 CO2 + 4 CoA [RHEA:11128]
  Function: The primary product of this enzyme is 4,2',4',6'-tetrahydroxychalcone (also termed naringenin-chalcone or chalcone) which can under specific conditions spontaneously isomerize into naringenin.
Member: Chalcone synthase 2, gene CHS2, UniProt P48387, EC 2.3.1.74
  (E)-4-coumaroyl-CoA + 3 malonyl-CoA + 3 H(+) = 2',4,4',6'-tetrahydroxychalcone + 3 CO2 + 4 CoA [RHEA:11128]
Member: Chalcone synthase 3, gene CHS3, UniProt P48388, EC 2.3.1.74
  (E)-4-coumaroyl-CoA + 3 malonyl-CoA + 3 H(+) = 2',4,4',6'-tetrahydroxychalcone + 3 CO2 + 4 CoA [RHEA:11128]
  Function: The primary product of this enzyme is 4,2',4',6'-tetrahydroxychalcone (also termed naringenin-chalcone or chalcone) which can under specific conditions spontaneously isomerize into naringenin.
